Organism: Gloeothece citriformis (strain PCC 7424) (Cyanothece sp. (strain PCC 7424))

Sub-pathway: L-arginine from L-ornithine and carbamoyl phosphate
Step 3 of 3: Argininosuccinate lyase, gene argH (PCC7424_2889), UniProt B7K8U6, EC 4.3.2.1
  2-(N(omega)-L-arginino)succinate = fumarate + L-arginine [RHEA:24020]
  Location: Cytoplasm
  Evidence for the pathway: by sequence model

Sub-pathway: N(2)-acetyl-L-ornithine from L-glutamate
Step 3 of 4: N-acetyl-gamma-glutamyl-phosphate reductase, gene argC (PCC7424_2047), UniProt B7KF19, EC 1.2.1.38
  N-acetyl-L-glutamate 5-semialdehyde + phosphate + NADP(+) = N-acetyl-L-glutamyl 5-phosphate + NADPH + H(+) [RHEA:21588]
  Location: Cytoplasm
  Function: Catalyzes the NADPH-dependent reduction of N-acetyl-5-glutamyl phosphate to yield N-acetyl-L-glutamate 5-semialdehyde.
  Evidence for the pathway: by sequence model

Pathway: L-arginine biosynthesis (amino-acid biosynthesis) in Gloeothece citriformis (strain PCC 7424) (Cyanothece sp. (strain PCC 7424)).
